Raet1d
Organism: Mus musculus
Protein name: Retinoic acid early-inducible protein 1-delta

Receptors in cell-cell communication lists:
1. Klrk1+Hcst: listed by CellChatDB v2; NKG2D signalling; cell-cell contact; PMID 10894171, 24223579